Pathway: riboflavin biosynthesis
Organism: Clostridium botulinum (strain Langeland / NCTC 10281 / Type F)

Class: Cofactor biosynthesis

Sub-pathway: 2-hydroxy-3-oxobutyl phosphate from D-ribulose 5-phosphate
Step 1 of 1: 3,4-dihydroxy-2-butanone 4-phosphate synthase, gene ribB (CLI_2975), UniProt A7GHE0, EC 4.1.99.12
  D-ribulose 5-phosphate = (2S)-2-hydroxy-3-oxobutyl phosphate + formate + H(+) [RHEA:18457]
  Cofactors: Mg(2+), Mn(2+)
  Function: Catalyzes the conversion of D-ribulose 5-phosphate to formate and 3,4-dihydroxy-2-butanone 4-phosphate.
  Evidence for the pathway: by sequence model

Sub-pathway: riboflavin from 2-hydroxy-3-oxobutyl phosphate and 5-amino-6-(D-ribitylamino)uracil
Step 1 of 2: 6,7-dimethyl-8-ribityllumazine synthase, gene ribH (CLI_2919), UniProt A7GH84, EC 2.5.1.78
  (2S)-2-hydroxy-3-oxobutyl phosphate + 5-amino-6-(D-ribitylamino)uracil = 6,7-dimethyl-8-(1-D-ribityl)lumazine + phosphate + 2 H2O + H(+) [RHEA:26152]
  Function: Catalyzes the formation of 6,7-dimethyl-8-ribityllumazine by condensation of 5-amino-6-(D-ribitylamino)uracil with 3,4-dihydroxy-2-butanone 4-phosphate. This is the penultimate step in the biosynthesis of riboflavin.
  Evidence for the pathway: by sequence model
